1,6-anhydro-N-acetylmuramate degradation in Histophilus somni (strain 129Pt) (Haemophilus somnus)

Class: Amino-sugar metabolism

Member: N-acetylmuramic acid 6-phosphate etherase, gene murQ (HS_0335), UniProt Q0I1F8, EC 4.2.1.126
  N-acetyl-D-muramate 6-phosphate + H2O = N-acetyl-D-glucosamine 6-phosphate + (R)-lactate [RHEA:26410]
  Function: Specifically catalyzes the cleavage of the D-lactyl ether substituent of MurNAc 6-phosphate, producing GlcNAc 6-phosphate and D-lactate. Together with AnmK, is also required for the utilization of anhydro-N-acetylmuramic acid (anhMurNAc) either imported from the medium or derived from its own cell wall murein, and thus plays a role in cell wall recycling.
  Evidence for the pathway: by sequence model
